Reaction: 2-oxoglutarate + O2 + L-arginine = CO2 + succinate + 5-hydroxy-L-arginine
Mass and charge balanced.
Compounds:
- 2-oxoglutarate (MNXM1368744; chebi:16810), C5H4O5, charge -2, SMILES O=C([O-])CCC(=O)C(=O)[O-]
- O2 (MNXM735438; chebi:15379), O2, charge 0, SMILES O=O
- L-arginine (MNXM739527; chebi:32682), C6H15N4O2, charge 1, SMILES NC(=[NH2+])NCCC[C@H]([NH3+])C(=O)[O-]
- CO2 (MNXM13; chebi:16526), CO2, charge 0, SMILES O=C=O
- succinate (MNXM25; chebi:30031), C4H4O4, charge -2, SMILES O=C([O-])CCC(=O)[O-]
- 5-hydroxy-L-arginine (MNXM727824; chebi:231271), C6H15N4O3, charge 1, SMILES NC(=[NH2+])NC(O)CC[C@H]([NH3+])C(=O)[O-]

The same reaction in each source database:
- KEGG: 2-Oxoglutarate + L-Arginine + Oxygen <=> Succinate + CO2 + 5-Hydroxy-L-arginine
- MetaCyc: L-arginine + 2-oxoglutarate + dioxygen => 5-hydroxy-L-arginine + succinate + CO2
- Rhea: L-arginine + 2-oxoglutarate + O2 = 5-hydroxy-L-arginine + succinate + CO2
- ModelSEED: O2 + 2-Oxoglutarate + L-Arginine = CO2 + Succinate + L-Hydroxyarginine

Names: L-arginine,2-oxoglutarate:oxygen oxidoreductase (5-hydroxylating); L-arginine hydroxylase; 2-oxoglutarate/L-arginine monooxygenase/decarboxylase (succinate-forming)
EC numbers: 1.14.11.41 (L-arginine hydroxylase); 1.14.20.7 (2-oxoglutarate/L-arginine monooxygenase/decarboxylase (succinate-forming))
Source identifiers: KEGG R10081, MetaCyc RXN-14542, Rhea 31531, ModelSEED rxn39994
MetaNetX MNXR196253
